# m7GpppN-mRNA hydrolase (gene DCP2, UniProt Q8IU60, HMDBP08710, locus 5q22.2); also called Nucleoside diphosphate-linked moiety X motif 20, Nudix motif 20, hDpc, mRNA-decapping enzyme 2

Organism: Homo sapiens
EC: 3.6.1.62
Location: Nucleus; Cytoplasm; P-body
General function: Involved in RNA binding
Specific function: Necessary for the degradation of mRNAs, both in normal mRNA turnover and in nonsense-mediated mRNA decay. Plays a role in replication-dependent histone mRNA degradation. Removes the 7-methyl guanine cap structure from mRNA molecules, yielding a 5'-phosphorylated mRNA fragment and 7m-GDP. Has higher activity towards mRNAs that lack a poly(A) tail. Has no activity towards a cap structure lacking a RNA moiety.
Domains: NUDIX (PF00293), DCP2 (PF05026)

## Reactions
M(7)G5'ppp5'-mRNA+Water = m(7)GDP+5'-phospho-mRNA (experimental data)

## Pathways
RNA degradation (map03018)

## Associated metabolites
Magnesium; Manganese; Water

## Gene Ontology
Biological process: nuclear-transcribed mRNA catabolic process, nonsense-mediated decay; histone mRNA catabolic process; gene expression; exonucleolytic nuclear-transcribed mRNA catabolic process involved in deadenylation-dependent decay
Cellular component: cytosol; nucleus; cytoplasmic mRNA processing body; RNA-induced silencing complex
Function: cation binding; manganese ion binding; rna binding; nucleic acid binding; ion binding; hydrolase activity; transition metal ion binding; catalytic activity; binding; metal ion binding
Molecular function: exoribonuclease activity, producing 5'-phosphomonoesters; m7G(5')pppN diphosphatase activity; RNA binding; manganese ion binding

## References
PMID 14702039, PMID 15489334, PMID 18669648, PMID 19690332, PMID 17081983, PMID 17525332, PMID 15372022, PMID 18172165, PMID 15231747, PMID 12417715, PMID 12218187, PMID 12515382, PMID 14527413, PMID 12923261, PMID 15067023, PMID 15273322, PMID 16364915, PMID 18361920